Reaction: C-terminal Gly-NH-CH(2)-C(O)S-L-Cys + H2O = a [CysO sulfur-carrier protein]-Gly-Gly + L-cysteine
Not balanced or not checked.
Compounds:
- C-terminal Gly-NH-CH(2)-C(O)S-L-Cys (MNXM147926; chebi:90783), C7H12N3O4S*, charge 0, SMILES [*]NCC(=O)NCC(=O)SC[C@H]([NH3+])C(=O)[O-]
- H2O (WATER; mnx:WATER), H2O, charge 0, SMILES [H]O[H]
- a [CysO sulfur-carrier protein]-Gly-Gly (MNXM147972; metacycM:CysO-Sulfur-carrier-proteins), C4H6N2O3*, charge -1, SMILES [*]NCC(=O)NCC(=O)[O-]
- L-cysteine (MNXM738068; chebi:35235), C3H7NO2S, charge 0, SMILES [NH3+][C@@H](CS)C(=O)[O-]

The same reaction in each source database:
- MetaCyc: a [CysO sulfur-carrier protein]-Gly-NH-CH2-C(O)-S-L-cysteine + H2O => a [CysO sulfur-carrier protein]-Gly-Gly + L-cysteine + H+

Names: [CysO sulfur-carrier protein]-S-L-cysteine hydrolase
EC numbers: 3.13.1.6 ([CysO sulfur-carrier protein]-S-L-cysteine hydrolase)
Source identifiers: MetaCyc RXN-14567
MetaNetX MNXR118769
